Pathway figure: Proposed integrated signaling pathway responsible for the synergistic chemotactic responses elicited by antigen in the presence of SCF or GPCR agonists
Paper: Btk-dependent Rac activation and actin rearrangement following FcεRI aggregation promotes enhanced chemotactic responses of mast cells. Hye Sun Kuehn, et al. J Cell Sci. 2010 Aug 1;123(15):2576-2585. PMC2908047, F8

Caption: Proposed integrated signaling pathway responsible for the synergistic chemotactic responses elicited by antigen in the presence of SCF or GPCR agonists. For clarity, the pathways by which GPCRs and KIT regulate chemotaxis in the absence of FcεRI aggregation have not been included. Dotted lines indicate an amplification pathway and does not imply direct regulation. Concurrent ligation of KIT or GPCRs with FcεRI aggregation leads to enhanced activation of PI3Ks, which would result in elevated production of phosphoinositide-3,4,5-trisphosphate [PtdIns(3,4,5)P3 or PIP3] from phosphoinositide-4,5-bisphosphate [PtdIns(4,5)P2 or PIP2]. This would allow the synergistic translocation and activation of Btk (). This in turn induces an enhancement in the Ca2+ signal and Rac-dependent F-actin rearrangement, which in combination lead to the observed synergy in mast-cell chemotaxis.
